Pathway figure: Transcriptome Reprogramming of Tomato Orchestrate the Hormone Signaling Network of Systemic Resistance Induced by Chaetomium globosum
Paper: Transcriptome Reprogramming of Tomato Orchestrate the Hormone Signaling Network of Systemic Resistance Induced by Chaetomium globosum. Jagmohan Singh, et al. Front Plant Sci. 2021;12:721193. PMC8495223, F10
Automatic matches of the figure's words to Homo sapiens gene names (unchecked): CCR1

Caption: Modulation of gene expression in MPK signaling transduction pathway in tomato plant by Cg-2 treatment. (Red color represents the upregulated genes, and green color represents the downregulated genes).
